Organism: Mus musculus
Source: miRTarBase
Content: experimentally tested microRNA to target interactions; genes are those of the organism named

Repressed targets with strong evidence (3):
- Per2 (period circadian clock 2): Luciferase reporter assay, qRT-PCR, Western blotting; Luciferase reporter assay, qRT-PCR, Western blotting (site ACUGUAGCUUCAGCGCGUGCCAAG); PMID 33443164
- Ins1 (insulin I): Immunoblot, Luciferase reporter assay, qRT-PCR; PMID 28036389
- Insr (insulin receptor): Immunoblot, Luciferase reporter assay, qRT-PCR; PMID 28036389

microRNA: mmu-miR-96-3p
